Selenocysteinyl-tRNA(Sec) biosynthesis in Cricetulus griseus (Chinese hamster) (Cricetulus barabensis griseus)

Class: Aminoacyl-tRNA biosynthesis

Sub-pathway: L-seryl-tRNA(Sec) from L-serine and tRNA(Sec)
Step 1 of 1: Serine--tRNA ligase, cytoplasmic, gene SARS1, UniProt P26636, EC 6.1.1.11
  tRNA(Ser) + L-serine + ATP = L-seryl-tRNA(Ser) + AMP + diphosphate + H(+) [RHEA:12292]
  tRNA(Sec) + L-serine + ATP = L-seryl-tRNA(Sec) + AMP + diphosphate + H(+) [RHEA:42580]
  Location: Cytoplasm. Nucleus
